methyl cellosolve
Homo sapiens, Comparative Toxicogenomics Database, MeSH C005219

Methyl cellosolve metabolite results in increased activity of protein:
- CASP3 (PMID 12502240)

Effects on cell and tissue processes:
- methyl cellosolve affects ATP metabolic process, in Hep G2 Cells (PMID 32949729)
- methyl cellosolve affects ATP metabolic process, in Induced Pluripotent Stem Cells (PMID 32949729)
- methyl cellosolve affects ATP metabolic process, in Neural Stem Cells (PMID 32949729)
- [methyl cellosolve affects ATP metabolic process] which results in decreased abundance of Adenosine Triphosphate, in Hep G2 Cells (PMID 32949729)
- [methyl cellosolve affects ATP metabolic process] which results in decreased abundance of Adenosine Triphosphate, in Induced Pluripotent Stem Cells (PMID 32949729)
- [methyl cellosolve affects ATP metabolic process] which results in decreased abundance of Adenosine Triphosphate, in Neural Stem Cells (PMID 32949729)
- methyl cellosolve results in increased negative regulation of cell population proliferation, in Hep G2 Cells (PMID 32949729)
- methyl cellosolve results in increased negative regulation of cell population proliferation, in Induced Pluripotent Stem Cells (PMID 32949729)
- methyl cellosolve results in increased negative regulation of cell population proliferation, in Neural Stem Cells (PMID 32949729)
